L-proline biosynthesis I

Organism: Saccharomyces cerevisiae S288C
Source: YeastPathways SGD 22.5

Steps:
1. L-glutamate + ATP => γ-L-glutamyl 5-phosphate + ADP (EC 2.7.2.11; GLUTKIN-RXN)
   enzyme: putative glutamate 5-kinase, encoded by YHR033W
   enzyme: gamma-glutamyl kinase, encoded by PRO1 (YDR300C)
2. γ-L-glutamyl 5-phosphate + NADPH + H+ => L-glutamate-5-semialdehyde + phosphate + NADP+ (EC 1.2.1.41; GLUTSEMIALDEHYDROG-RXN)
   enzyme: gamma-glutamyl phosphate reductase, encoded by PRO2 (YOR323C)
3. L-glutamate-5-semialdehyde <=> H+ + H2O + (S)-1-pyrroline-5-carboxylate (SPONTPRO-RXN; spontaneous)
4. (S)-1-pyrroline-5-carboxylate + NAD(P)H + 2 H+ => L-proline + NAD(P)+ (EC 1.5.1.2; PYRROLINECARBREDUCT-RXN)
   enzyme: pyrroline-5-carboxylate reductase, encoded by PRO3 (YER023W)

Genes (4): YHR033W, PRO1, PRO2, PRO3

Identifier: PROSYN-PWY
Pathway class: L-proline Biosynthesis
References: PMID 12513997, 2824433

Summary:
Proline is a non-essential amino acid belonging to the glutamate family of amino acids whose biosynthesis depends on the carbon skeleton of glutamic acid. Proline is synthesized from glutamate in the cytoplasm. The P5C reductase enzymatic reaction in this pathway is identical to the one in arginine degradation [PMID 6997271]. Since these two pathways converge at this step, the requirement for proline in pro1 and pro2 mutant strains can be satisfied by arginine. However, these pro-strains cannot grow on rich media because the presence of optimal nitrogen sources causes the repression of genes necessary for arginine degradation [PMID 2824433], [PMID 10640599]. Many of the genes involved in S. cerevisiae amino acid biosynthesis are coregulated by a process known as the general amino acid control system. In response to starvation for any single amino acid, the expression of many biosynthetic enzymes is upregulated [PMID 3045517]. Mutational studies indicate that both PRO1 and PRO2 expression are regulated by general amino acid control, mediated by the transcriptional activator Gcn4p [PMID 1350780]. However, expression profiling by microarray analysis shows that only PRO2 is activated by Gcn4p [PMID 11390663]. In contrast, the expression of PRO3 appears to be constitutively expressed and under no form of regulation.
